EC 2.5.1.107: verruculogen prenyltransferase (BRENDA)
Reaction: dimethylallyl diphosphate + verruculogen = diphosphate + fumitremorgin A
Class: Transferases > Transferring alkyl or aryl groups, other than methyl groups > Transferring alkyl or aryl groups, other than methyl groups (only sub-subclass identified to date)
Synonyms: ftmH, FtmPT3, fumitremorgin prenyltransferase 3
BRENDA pathways: fumitremorgin biosynthesis
MetaCyc pathways: fumitremorgin A biosynthesis

Protein in Aspergillus fischeri: ftmPT3 (A1DJ20) (putative) [Mundt 2012]
Substrates and products in Aspergillus fischeri: dimethylallyl diphosphate + 12,13-dihydroxyfumitremorgin C -> diphosphate + ? [Mundt 2012]; dimethylallyl diphosphate + fumitremorgin B -> diphosphate + ? (enzyme catalyzes the regular O-prenylation of the hydroxy group at C13) [Mundt 2012]; dimethylallyl diphosphate + verruculogen -> diphosphate + fumitremorgin A (enzyme catalyzes the regular O-prenylation of the hydroxy group at C13) [Mundt 2012]; no substrate: fumitremorgin C, which lacks the two hydroxy groups at C12 and C13. No substrates: L-tryptophan, l-tyrosine and diverse derivatives, cyclic dipeptides containing tryptophan and a second amino acid, naringenin, (+)-catechin, 1-naphthol and 1,2-dihydroxynaphthalen [Mundt 2012]
KM in Aspergillus fischeri: 0.0057 mM for verruculogen (pH 7.5, 37°C) [Mundt 2012]; 0.032 mM for fumitremorgin B (pH 7.5, 37°C) [Mundt 2012]; 0.0615 mM for dimethylallyl diphosphate (pH 7.5, 37°C) [Mundt 2012]; 0.157 mM for 12,13-dihydroxyfumitremorgin C (pH 7.5, 37°C) [Mundt 2012]
Subunits in Aspergillus fischeri: pentamer (5 * 52700, calculated for recombinant protein with His-tag, 5 * 45000, SDs-PAGE) [Mundt 2012]
Molecular weight in Aspergillus fischeri: 45000 Da (5 * 52700, calculated for recombinant protein with His-tag, 5 * 45000, SDs-PAGE) [Mundt 2012]; 52700 Da (5 * 52700, calculated for recombinant protein with His-tag, 5 * 45000, SDs-PAGE) [Mundt 2012]; 268000 Da (gel filtration, recombinant protein with His-tag) [Mundt 2012]
Cloning in Aspergillus fischeri: expression in Escherichia coli [Mundt 2012]
Names used in Aspergillus fischeri: FtmPT3 [Mundt 2012]; fumitremorgin prenyltransferase 3 [Mundt 2012]

References:
[Mundt 2012] Mundt, K.; Wollinsky, B.; Ruan, H.L.; Zhu, T.; Li, S.M. Identification of the verruculogen prenyltransferase FtmPT3 by a combination of chemical, bioinformatic and biochemical approaches (2012), ChemBioChem, 13, 2583-2592.